Possible Homo sapiens genes, matched automatically to the figure's text: TANK, TLR3, TLR7, RIGI, SOCS3
Possible Mus musculus genes, matched automatically to the figure's text: Tank, Tlr3, Tlr7, Rigi, Socs3

Caption: Innate immune response during ADE and non-ADE dengue infection. Canonical non-ADE mediated entry occurs via receptor-mediated endocytosis. Upon entry, the DENV particles are internalized in endosomes and are recognized by the pathogen recognition receptors TLR-3 and 7. Release of viral RNA from endosomes is recognized by RIGI and MDA5 which triggers production of pro-inflammatory cytokines IFN-γ and IL-8. This activates the JAK/STAT pathway resulting in expression of IFN-γ, IL-12, and Nitric Oxide radicals. Virus entry via FcγR-antibody in dengue-ADE caused expression of TANK and SARM which inhibits TLR signaling. Production of anti-inflammatory cytokines IL-10 and IL-6 ensues and expression of SOCS3 as a result inhibits JAK/STAT pathway. This results in inhibition of pro-inflammatory cytokine production and causing a TH-2 biased immune response and increased “burst” size.
Paper: Intrinsic ADE: The Dark Side of Antibody Dependent Enhancement During Dengue Infection. Rohan Narayan, et al. Front Cell Infect Microbiol. 2020;10:580096. PMC7573563, F1
Pathway figure: Innate immune response during ADE and non-ADE dengue infection
